Subunit: EEF1D
Organism: Homo sapiens

Complexes listed under this subunit:
- EEF1G x4, EEF1D [PDB; PDB:5jpo]
- EEF1B complex: EEF1B2, EEF1G, EEF1D [SIGNOR]
- HT_DM_Cluster376: EEF1B2, EEF1D, SCARB1 [Compleat; PMID 22036573]